A drug

[Properties]
- Source: Saussurea lappa
- Component: Costunolide, Alantolactone, Isoalantolactone, Isodehydrocostus lactone, Isozaluzanin C, (Dehydrocostuslactone | alpha- ,beta-Cycrocostunolide), (8alpha-hydroxydehydrocostus lactone | 8alpha-propionyloxydehydrocostus lactone), Aplotaxene, alpha-Ionone, beta-Selinene, Costus lactone, Saussurea lactone, Dihydrocostunolide, Costol, Costic acid, 12-Methoxydihydrodehydrocostuslactone

[Efficacy]
- Stomachic

The drug described above: Saussurea root (JP18)
KEGG drug D06795
Also called: Saussureae radix (TN)

[Classification]
- Therapeutic category of drugs in Japan > 5  Crude drugs and Chinese medicine formulations > 51  Crude drugs > 510  Crude drugs > 5100  Crude drugs
- Risk category of Japanese OTC drugs > Second-class OTC drugs > Crude drugs > Saussurea root
- Risk category of Japanese OTC drugs > Third-class OTC drugs > Crude drugs > Saussurea root
- Traditional Chinese Medicine in Japan > Crude drugs > Drugs for Qi > Drugs for regulating Qi
- Crude drugs > Dicot plants: asterids > Asteraceae (daisy family)
- Drugs listed in the Japanese Pharmacopoeia > Crude drugs

[Comment]
- Asteraceae (daisy family) Saussurea root
- Major component: Aplotaxene
- Therapeutic category: 5100
- Product: D06795<JP>

[Cross-references]
- PubChem: 47208446
